# DNA-directed RNA polymerase beta* chain (rpoC, PA4269)

Organism: Pseudomonas aeruginosa PAO1
Location: Outer Membrane Vesicle
General function: transcription, DNA-templated
Specific function: DNA binding, DNA-directed RNA polymerase activity

## Reactions
Nucleoside triphosphate + RNA(n) => Pyrophosphate + RNA(n+1)
Nucleoside triphosphate + RNA <=> Pyrophosphate

## Gene Ontology
Function: DNA binding; DNA-directed RNA polymerase activity
Process: transcription, DNA-templated